Mrps33 (MGI:MGI:1338046)
Organism: Mus musculus
Type: Gene Ontology causal activity model

Annotated activities:
- Mrps33 has no recorded molecular function [no data found: GO_REF:0000015]
Other statements:
- Mrps33 (located in mitochondrion) [high throughput direct assay: PMID 18614015]